MNXR121243: acylaminoacyl-peptidase

Reaction: N-terminal N(alpha)-acetyl-L-methionyl-L-asparagine residue (MNXM163499) + H2O (WATER) = N-terminal L-asparagine residue (MNXM59316) + N-acetyl-L-methionine (MNXM731431)
Not balanced or not checked.
Compounds:
- N-terminal N(alpha)-acetyl-L-methionyl-L-asparagine residue (MNXM163499; chebi:133358), C11H18N3O4S*, charge 0, SMILES [*]C(=O)[C@H](CC(N)=O)NC(=O)[C@H](CCSC)NC(C)=O
- H2O (WATER; mnx:WATER), H2O, charge 0, SMILES [H]O[H]
- N-terminal L-asparagine residue (MNXM59316; chebi:50348), C4H7N2O2*, charge 0, SMILES [*]C(=O)[C@@H](N)CC(N)=O
- N-acetyl-L-methionine (MNXM731431; chebi:71670), C7H12NO3S, charge -1, SMILES CSCC[C@H](NC(C)=O)C(=O)[O-]
EC numbers: 3.4.19.1 (acylaminoacyl-peptidase)

The same reaction in each source database:
- MetaCyc RXN-17892: an N-terminal-Nalpha-acetyl-L-methionyl-L-asparaginyl-[protein] + H2O => an N-terminal L-asparaginyl-[protein] + N-acetyl-L-methionine
